Fatty acid biosynthesis in Salmonella paratyphi A (strain ATCC 9150 / SARB42)

Class: Lipid metabolism

Member: Acyl carrier protein, gene acpP (SPA1655), UniProt Q5PGU4
  Location: Cytoplasm
  Function: Carrier of the growing fatty acid chain in fatty acid biosynthesis.
  Evidence for the pathway: by sequence model
Member: 3-hydroxydecanoyl-[acyl-carrier-protein] dehydratase, gene fabA (SPA1783), UniProt Q5PGD2, EC 4.2.1.59, 5.3.3.14
  a (3R)-hydroxyacyl-[ACP] = a (2E)-enoyl-[ACP] + H2O [RHEA:13097]
  (3R)-hydroxydecanoyl-[ACP] = (2E)-decenoyl-[ACP] + H2O [RHEA:41860]
  (2E)-decenoyl-[ACP] = (3Z)-decenoyl-[ACP] [RHEA:23568]
  Location: Cytoplasm
  Evidence for the pathway: by sequence model
Member: Beta-ketoacyl-[acyl-carrier-protein] synthase III, gene fabH (SPA1658), UniProt Q5PGU1, EC 2.3.1.180
  malonyl-[ACP] + acetyl-CoA + H(+) = 3-oxobutanoyl-[ACP] + CO2 + CoA [RHEA:12080]
  Location: Cytoplasm
  Function: Catalyzes the condensation reaction of fatty acid synthesis by the addition to an acyl acceptor of two carbons from malonyl-ACP. Catalyzes the first condensation reaction which initiates fatty acid synthesis and may therefore play a role in governing the total rate of fatty acid production. Possesses both acetoacetyl-ACP synthase and acetyl transacylase activities. Its substrate specificity determines the biosynthesis of branched-chain and/or straight-chain of fatty acids.
  Evidence for the pathway: by sequence model
